Ortholog: ATP-binding cassette, subfamily B, HAIF transporter
KEGG ortholog K19762
Symbol: HAF1

Pathways:
* Longevity regulating pathway - worm (map04212)

Genes in model organisms:
* Caenorhabditis elegans (nematode): haf-1
